Molecular mechanisms of Notch signaling pathway-related PTM processes in angiogenesis
Posttranslational modifications in regulating Notch signaling pathway and tumor angiogenesis: from molecular mechanisms to therapeutic applications. Jiaan Wang, et al. J Mol Cell Biol. 2025 Nov;17(11). PMC13228142, F3

The molecular mechanisms of Notch signaling pathway-related PTM processes in angiogenesis. (A) Notch receptors undergo O-glycosylation in the Golgi apparatus, which modulates tip–stalk cell interactions and enhances tip cell-mediated inhibition of stalk cells. As Notch signaling activity increases, EC migration capacity gradually decreases. (B) The Notch ligand–receptor complex is internalized into tip cells via endocytosis and degraded by E3 ubiquitin ligases (e.g. MIB1), a necessary step for Notch signaling pathway activation. In stalk cells, the deubiquitinase USP10 stabilizes NICD, activating downstream target genes to maintain vascular branch stability. (C) In vascular ECs, Cyclin C/CDK8-mediated phosphorylation of NICD promotes FBXW7-dependent ubiquitination and degradation, suppressing Notch signaling activation and ultimately inhibiting angiogenesis. (D) In bone ECs, ZEB1 binds to the histone acetyltransferase CBP/p300, occupying the Dll4 and Notch1 promoter regions to enhance their transcription via increased histone acetylation, thereby accelerating angiogenesis. Conversely, in lung stalk cells, HDAC6 inhibition induces hyperacetylation of NICD/SNW1, blocking their binding and inhibiting VEGF-induced angiogenesis

Possible Homo sapiens genes, matched automatically to the figure's text: DLL4, JAG1, CCNC, CDK8, MIB1, USP10, FBXW7, RBPJ, SNW1, HDAC6
